Carboxylic acid (cpd00049) in ModelSEED biochemistry

formula CHO2R, charge 0, mass 45.0; SMILES *C(=O)O

Synonyms: Carboxylate; Fettsaeureanion; Fettsaeureanionen; MCFA anion; MCFA anions; Medium-Chain-Carboxylates; Monocarboxylate; R-COOH

KEGG C00060; MetaCyc Medium-Chain-Carboxylates, Short-Chain-Carboxylates, Short-chain-fatty-acids; ChEBI 28868, 35757, 57560

Formed in:
- NADH + O2 + Nitrogenous compounds <=> NAD + NH3 + Carboxylic acid (rxn00110, EC 1.14.13.35)
- NADPH + O2 + Nitrogenous compounds <=> NADP + NH3 + Carboxylic acid (rxn00111, EC 1.14.13.35)
- 2 H2O + H+ + R-CN <=> NH3 + Carboxylic acid (rxn00388, EC 3.5.5.1, 3.5.5.2)
- H2O + H+ + N6-Acyl-L-lysine <=> L-Lysine + Carboxylic acid (rxn00389, EC 3.5.1.17)
- H2O + H+ + N-Acyl-L-aspartate <=> L-Aspartate + Carboxylic acid (rxn00390, EC 3.5.1.15)
- H2O + Acylcholine <=> Carboxylic acid + Choline (rxn00757, EC 3.1.1.8)
- H2O + Glyceride <=> Carboxylic acid + Glycerol (rxn00983, EC 3.1.1.23, 3.1.1.79)
- H2O + 2-Glyceride <=> Carboxylic acid + Glycerol (rxn00984, EC 3.1.1.23)
- H2O + Cholesterol ester <=> Carboxylic acid + Cholesterol (rxn01066, EC 3.1.1.13)
- H2O + H+ + Ceramide <=> Carboxylic acid + Sphingoid (rxn01085, EC 3.5.1.23)
- H2O + H+ + N-Acyl-D-glutamate <=> Carboxylic acid + D-Glutamate (rxn01155, EC 3.5.1.82)
- H2O + H+ + N-Acyl-D-aspartate <=> Carboxylic acid + D-Aspartate (rxn01569, EC 3.5.1.83)
- H2O + 2-Lysolecithin <=> Carboxylic acid + Glycerophosphocholine (rxn01983, EC 3.1.1.5)
- H2O + L-1-Lysophosphatidylethanolamine <=> Carboxylic acid + Glycerophosphoethanolamine (rxn02450, EC 3.1.1.5)
- H2O + H+ + Dihydroceramide <=> Carboxylic acid + Sphinganine (rxn04375, EC 3.5.1.23)
- H2O + H+ + Ceramide II <=> Carboxylic acid + Phytosphingosine (rxn04383, EC 3.5.1.23)
- H2O + Acyl-CoA <=> CoA + Carboxylic acid (rxn05824, EC 3.1.2.18, 3.1.2.19)
- H2O + NAD + RCHO <=> NADH + Carboxylic acid + H+ (rxn05853, EC 1.2.1.3, 1.2.1.5)
- H2O + Acyl phosphate <=> Phosphate + Carboxylic acid (rxn05854, EC 3.6.1.7)
- H2O + 5'-Acylphosphoadenosine <=> AMP + Carboxylic acid + H+ (rxn05855, EC 3.6.1.20)
- H2O + 3-Acylpyruvate <=> Pyruvate + Carboxylic acid (rxn05856, EC 3.7.1.5)
- H2O + A + RCHO <=> Carboxylic acid + AH2 (rxn05857, EC 1.2.99.3, 1.2.99.6)
- H2O + S-Acylglutathione <=> GSH + Carboxylic acid (rxn05858, EC 3.1.2.7)
- H2O + Carboxylic ester <=> Carboxylic acid + Alcohol (rxn05878, EC 3.1.1.1)
- H2O + O2 + RCHO <=> H2O2 + Carboxylic acid (rxn05881, EC 1.2.3.1)
- H2O + H+ + N-Acyl-L-amino acid <=> Carboxylic acid + L-Amino acid (rxn05953, EC 3.5.1.14)
- 2 H2O + Lecithin <=> 2 Carboxylic acid + Glycerophosphocholine (rxn05962, EC 3.1.1.5)
- H2O + Lecithin <=> Carboxylic acid + 2-Lysolecithin (rxn05965, EC 3.1.1.4)
- H2O + Lecithin <=> Carboxylic acid + 3-Lysolecithin (rxn05966, EC 3.1.1.32)
- H2O + Triglyceride <=> Carboxylic acid + 1,2-Diacyl-sn-glycerol (rxn05990, EC 3.1.1.3, 3.1.1.34)
- H2O + Anilide <=> Carboxylic acid + Aniline (rxn06058, EC 3.5.1.13)
- H2O + O-Acylcarnitine <=> Carboxylic acid + Carnitine (rxn06062, EC 3.1.1.28)
- H2O + Phosphatidylethanolamine <=> Carboxylic acid + L-2-Lysophosphatidylethanolamine (rxn06088, EC 3.1.1.4)
- H2O + Phosphatidylethanolamine <=> Carboxylic acid + L-1-Lysophosphatidylethanolamine (rxn06089, EC 3.1.1.32)
- H2O + Steryl ester <=> Carboxylic acid + Sterol (rxn06099, EC 3.1.1.13)
- H2O + Penam <=> Carboxylic acid + 6-Aminopenicillanate (rxn06112, EC 3.5.1.11)
- H2O + 1,2-Diacyl-sn-glycerol <=> Carboxylic acid + Glyceride (rxn06217, EC 3.1.1.3, 3.1.1.79)
- H2O + 1,2-Diacyl-sn-glycerol <=> Carboxylic acid + 2-Glyceride (rxn06218, EC 3.1.1.3)
- H2O + 1-Phosphatidyl-myo-inositol <=> Carboxylic acid + 1-Acylglycerophosphoinositol (rxn06364, EC 3.1.1.52)
- H2O + L-2-Lysophosphatidylethanolamine <=> Carboxylic acid + Glycerophosphoethanolamine (rxn06375, EC 3.1.1.5)
- 2 H2O + MGDG <=> 2 Carboxylic acid + Galactosylglycerol (rxn06387, EC 3.1.1.26)
- O2 + FMNH2 + RCHO <=> H2O + Carboxylic acid + FMN + hn (rxn06408, EC 1.14.14.3)
- H2O + H+ + Monocarboxylic acid amide <=> NH3 + Carboxylic acid (rxn06522, EC 3.5.1.4)
- H2O + ps_BS <=> Carboxylic acid + 2-Acyl-sn-glycero-3-phosphoserine (rxn06562, EC 3.1.1.32)
- 2 H2O + 3-(Acyloxy)acyl group of bacterial toxin <=> 2 Carboxylic acid + 3-Hydroxyacyl group of bacterial toxin (rxn06969, EC 3.1.1.77)
- H2O + H+ + Amide <=> NH3 + Carboxylic acid (rxn07056, EC 3.5.1.1, 3.5.1.12)
- H2O + Plasmenylethanolamine <=> Carboxylic acid + 1-Alkenylglycerophosphoethanolamine (rxn07256, EC 3.1.1.4)
- H2O + 1-Radyl-2-acyl-sn-glycero-3-phosphocholine <=> Carboxylic acid + 1-Alkyl-sn-glycero-3-phosphocholine (rxn07264, EC 3.1.1.4)
- H2O + acyl-ACP(n) <=> Carboxylic acid + ACP (rxn11049)
- D-Hexose + Acyl phosphate <=> Carboxylic acid + D-Hexose phosphate (rxn11576, EC 2.7.1.61)
- H2O + Retinyl ester <=> Carboxylic acid + 11-cis-Retinol (rxn11898, EC 3.1.1.64)
- D-Glucose + Acyl phosphate <=> Carboxylic acid + D-glucose-6-phosphate (rxn11913, EC 2.7.1.61)
- D-Mannose + Acyl phosphate <=> Carboxylic acid + D-mannose-6-phosphate (rxn11914, EC 2.7.1.61)
- D-Fructose + Acyl phosphate <=> Carboxylic acid + D-fructose-6-phosphate (rxn11915, EC 2.7.1.61)
- D-Fructose + Acyl phosphate <=> Carboxylic acid + D-fructose-1-phosphate (rxn11916, EC 2.7.1.61)
- H2O + Plasmenylcholine <=> Carboxylic acid + 1-Alkenylglycerophosphocholine (rxn11977, EC 3.1.1.4)
- H2O + NADP + RCHO <=> NADPH + Carboxylic acid + H+ (rxn14071, EC 1.2.1.4, 1.2.1.5)
- Acyl phosphate + alpha-D-Glucose <=> Carboxylic acid + alpha-D-Glucose 6-phosphate (rxn15729, EC 2.7.1.61)
- beta-D-Glucose + Acyl phosphate <=> Carboxylic acid + beta-D-Glucose 6-phosphate (rxn15730, EC 2.7.1.61)
- Acyl phosphate + alpha-D-Mannose <=> Carboxylic acid + D-mannose-6-phosphate (rxn15731, EC 2.7.1.61)
- beta-D-Mannose + Acyl phosphate <=> Carboxylic acid + D-mannose-6-phosphate (rxn15732, EC 2.7.1.61)
- D-Fructose + Acyl phosphate <=> Carboxylic acid + beta-D-Fructose 6-phosphate (rxn15733, EC 2.7.1.61)
- H2O + H+ + N-Acyl-L-homoserine lactone <=> Carboxylic acid + L-Homoserine lactone (rxn16489, EC 3.5.1.97)
- H2O + NAD + RCHO <=> NADH + 2 ADP + Carboxylic acid (rxn31647, EC 1.2.1.3)
- H2O + Ester <=> Carboxylic acid + Alcohol (rxn39271)
- H2O + H+ + N-Acyl-D-amino acid <=> Carboxylic acid + D-Amino acid (rxn39327)
- H2O + Phosphatidylinositol <=> Carboxylic acid + 1-Acylglycerophosphoinositol (rxn39390)
- H2O + RCHO + 2 Oxidizedferredoxin <=> Carboxylic acid + 2 H+ + 2 Reducedferredoxin (rxn39794)
- H2O + H+ + N-Acyl-aromatic-L-amino acid <=> Carboxylic acid + Aromatic amino acid (rxn40370)
- H2O + Steryl-Esters <=> Carboxylic acid + Sterols (rxn48598)
- H2O + a 3-(acyloxy)acyl derivative of bacterial toxin <=> Carboxylic acid + 3-hydroxyacyl derivative of bacterial toxin (rxn48727)
- H2O + a triacylglycerol <=> Carboxylic acid + H+ + Diacylglycerides (rxn48728)
- 2 H2O + a 1,2-diacyl-3-O-(beta-D-galactosyl)-sn-glycerol <=> 2 Carboxylic acid + Galactosylglycerol (rxn48815)
- 2 NADPH + Acetyl-CoA + 2 H+ + Malonyl-CoA <=> 2 NADP + 2 CoA + CO2 + Carboxylic acid (rxn48945)
- H2O + a 1-acyl-sn-glycero-3-phosphocholine <=> Carboxylic acid + Glycerophosphocholine (rxn48959)
- H2O + Diacylglycerides <=> Carboxylic acid + H+ + Glycerol (rxn48971)
- H2O + a 1,2-diacyl-sn-glycero-3-phosphocholine <=> Carboxylic acid + a 1-acyl-sn-glycero-3-phosphocholine (rxn49012)
- H2O + a long-chain fatty acyl ethyl ester <=> Carboxylic acid + Ethanol (rxn49082)
- H2O + C26-CoA <=> CoA + Carboxylic acid (rxn49093)
- O2 + FMNH2 + RCHO <=> H2O + Carboxylic acid + FMN + 2 H+ + Sulfur-Acceptors (rxn49124)
- H2O + H+ + N-(Long-chain-acyl)ethanolamine <=> Carboxylic acid + Aminoethanol (rxn49146)
- H2O + H+ + N-Acyl-D-glutamate <=> L-Glutamate + Carboxylic acid (rxn49147)
- H2O + 2 NAD + 1-Alcohol <=> 2 NADH + Carboxylic acid + 2 H+ (rxn49176)
- H2O + L-1-phosphatidyl-inositols <=> Carboxylic acid + 1-Acylglycerophosphoinositol (rxn49179)
- H2O + a 1,2-diacyl-sn-glycero-3-phosphocholine <=> Carboxylic acid + a 2-acyl-sn-glycero-3-phosphocholine (rxn49217)
- H2O + a 1,2-diacyl-sn-glycerol <=> Carboxylic acid + H+ + Diacylglycerides (rxn49222)
- NADP + PPi + AMP + RCHO <=> ATP + NADPH + Carboxylic acid (rxn49266)
- H2O + H+ + an N-acylsphing-4-enine <=> Carboxylic acid + Sphingoid (rxn49374)
- H2O + H+ + Glucocerebroside <=> Carboxylic acid + D-Glucosylsphingosine (rxn49977)
- H2O + Retinyl ester <=> Carboxylic acid + 13-cis-Retinol (rxn50033)
- H2O <=> Carboxylic acid + H+ (rxn50093)
- H2O + 1-Acyl-sn-glycerols <=> Carboxylic acid + Glycerol (rxn50108)
- H2O + a cardiolipin <=> Carboxylic acid + 1'-[1,2-diacyl-sn-glycero-3-phospho],3'-[1-acyl-sn-glycero-3-phospho]-glycerol (rxn50116)
- H2O + a 1-acyl-sn-glycero-3-phosphoethanolamine <=> Carboxylic acid + Glycerophosphoethanolamine (rxn50121)
- H2O + a 1-acyl-sn-glycero-3-phospho-L-serine <=> Carboxylic acid + Glycerophosphoserine (rxn50124)
- H2O + 1-Acylglycerophosphoinositol <=> Carboxylic acid + sn-glycero-3-Phospho-1-inositol (rxn50126)
- H2O + a triacyl-sn-glycerol <=> Carboxylic acid + a 1,2-diacyl-sn-glycerol (rxn50162)
- H2O + a 1,2-diacyl-sn-glycerol <=> Carboxylic acid + a 2-acylglycerol (rxn50163)
- H2O + H+ + an N-acylsphinganine <=> Carboxylic acid + Sphinganine (rxn50207)
- H2O + H+ + N-acyl-15-methylhexadecasphing-4-enine <=> Carboxylic acid + 15-methylhexadecasphing-4-enine (rxn50301)
- H2O + L-1-phosphatidyl-inositols <=> Carboxylic acid + a 2-acyl-sn-glycero-3-phospho-D-myo-inositol (rxn50367)
- H2O + a 1,2-diacyl-sn-glycerol <=> Carboxylic acid + 1-Acyl-sn-glycerols (rxn50415)
- H2O + a triacylglycerol <=> Carboxylic acid + a 1,2-diacylglycerol (rxn50416)
- Alcohol + Acylglycerone phosphate <=> Carboxylic acid + O-Alkylglycerone phosphate (rxn50476)
- H2O + 1-O-alkyl-2-acyl-sn-glycero-3-phosphocholine <=> Carboxylic acid + 1-Alkyl-sn-glycero-3-phosphocholine (rxn50488)
- H2O + a 2,3-diacyl-sn-glycerol <=> Carboxylic acid + a 2-acylglycerol (rxn50818)
- H2O + a triacylglycerol <=> Carboxylic acid + a 1,3-diacylglycerol (rxn50820)
- H2O + a triacyl-sn-glycerol <=> Carboxylic acid + a 2,3-diacyl-sn-glycerol (rxn50821)
- H2O + 1,3-diacyl-sn-glycerol <=> Carboxylic acid + 1-Acyl-sn-glycerols (rxn50822)
- H2O + Retinyl ester <=> Carboxylic acid + Retinol (rxn50831)
- Carboxylic acid [inside] <=> Carboxylic acid [outside] (rxn50898)
- H2O + 1,3-diacyl-sn-glycerol <=> Carboxylic acid + H+ + Diacylglycerides (rxn51094)
- Hexadecanol + Acylglycerone phosphate <=> Carboxylic acid + 1-O-hexadecylglycerone 3-phosphate (rxn51282)
- H2O + a 1-acyl-2-(9Z-octadecenoyl)-sn-glycero-3-phosphate <=> Carboxylic acid + 2-(9Z-octadecenoyl)-sn-glycero-3-phosphate (rxn51334)
- H2O + L-PHOSPHATIDATE <=> Carboxylic acid + 2-Acyl-sn-glycerol 3-phosphate (rxn51335)
- H2O + 1-acyl-2-(9Z-octadecenoyl)-sn-glycero-3-phospho-L-serine <=> Carboxylic acid + 2-(9Z-octadecenoyl)-sn-glycero-3-phospho-L-serine (rxn51344)
- H2O + L-1-PHOSPHATIDYL-SERINE <=> Carboxylic acid + a 2-acyl-sn-glycero-3-phospho-L-serine (rxn51505)
- H2O + a triacyl-sn-glycerol <=> Carboxylic acid + 1,3-diacyl-sn-glycerol (rxn51782)
- H2O + 1-O-(1Z-alkenyl)-2-acyl-sn-glycero-3-phosphocholine <=> Carboxylic acid + 1-Alkenylglycerophosphocholine (rxn51848)
- H2O + a 2,3-diacyl-sn-glycerol <=> Carboxylic acid + 3-acyl-sn-glycerol (rxn51864)
- H2O + a 1,2-diacyl-sn-glycero-3-phosphoethanolamine <=> Carboxylic acid + L-1-Lysophosphatidylethanolamine (rxn51910)
- H2O + Phosphatidylglycerol <=> Carboxylic acid + 1-acyl-sn-glycero-3-phospho-(1'-sn-glycerol) (rxn51911)
- H2O + a 1,2-diacyl-sn-glycero-3-phosphate <=> Carboxylic acid + H+ + 1-Acyl-sn-glycerol 3-phosphate (rxn51912)
- H2O + a 1,2-diacylglycerol <=> Carboxylic acid + H+ + Diacylglycerides (rxn51918)
- H2O [inside] + ATP [inside] + Carboxylic acid [outside] => ADP [inside] + Phosphate [inside] + Carboxylic acid [inside] + H+ [inside] (rxn51939)
- H2O + Long-Chain-Acyl-ACPs <=> Carboxylic acid + H+ + ACP (rxn51945)
- H2O + a 1,2-diacyl-sn-glycero-3-phosphoethanolamine <=> Carboxylic acid + a 1-acyl-sn-glycero-3-phosphoethanolamine (rxn51947)
- H2O + 1'-[1,2-diacyl-sn-glycero-3-phospho],3'-[1-acyl-sn-glycero-3-phospho]-glycerol <=> Carboxylic acid + 1',3'-bis-[1-acyl-sn-glycero-3-phospho]-glycerol (rxn51948)
- H2O + a 1,2-diacyl-sn-glycero-3-phosphate <=> Carboxylic acid + 2-Acyl-sn-glycerol 3-phosphate (rxn51952)
- H2O + a 1,2-diacyl-sn-glycero-3-phosphocholine <=> Carboxylic acid + H+ + a monoacyl-sn-glycero-3-phosphocholine (rxn51956)
- H2O + L-1-PHOSPHATIDYL-SERINE <=> Carboxylic acid + a 1-acyl-sn-glycero-3-phospho-L-serine (rxn51958)
- H2O + a 2-acylglycerol <=> Carboxylic acid + Glycerol (rxn51962)
- H2O + a 2-acyl-sn-glycero-3-phosphocholine <=> Carboxylic acid + Glycerophosphocholine (rxn51964)
- H2O + a 1,2-diacylglycerol <=> Carboxylic acid + Glyceride (rxn51968)
- H2O + a triacyl-sn-glycerol <=> Carboxylic acid + a 1,2-diacylglycerol (rxn51981)
- H2O + a 1,3-diacylglycerol <=> Carboxylic acid + 3-acyl-sn-glycerol (rxn51984)
- H2O + 1-O-alkyl-2-acyl-sn-glycero-3-phosphate <=> Carboxylic acid + 1-O-alkyl-sn-glycero-3-phosphate (rxn51987)
- H2O + 1-O-alkyl-2,3-diacyl-sn-glycerol <=> Carboxylic acid + 1-O-alkyl-3-acyl-sn-glycerol (rxn51994)
- H2O + 1-O-alkyl-3-acyl-sn-glycerol <=> Carboxylic acid + 1-Alkyl-sn-glycerol (rxn51995)
- H2O + 1-O-alkyl-2,3-diacyl-sn-glycerol <=> Carboxylic acid + 1-O-alkyl-2-acyl-sn-glycerol (rxn51996)
- H2O + N,1-diacyl-sn-glycero-3-phosphoethanolamine <=> Carboxylic acid + N-acyl-sn-glycero-3-phosphoethanolamine (rxn52080)
- H2O + N-acyl-1,2-diacyl-sn-glycero-3-phosphoethanolamine <=> Carboxylic acid + N,1-diacyl-sn-glycero-3-phosphoethanolamine (rxn52090)
- H2O + 1,2-diacyl-3-O-[alpha-D-galactosyl-(1->6)-beta-D-galactosyl]-sn-glycerol <=> Carboxylic acid + H+ + acyl-3-O-[alpha-D-galactosyl-(1->6)-beta-D-galactosyl]-sn-glycerol (rxn52609)
- H2O + long chain 1,2-diacyl-3-O-[alpha-D-galactosyl-(1->6)-beta-D-galactosyl]-sn-glycerol <=> Carboxylic acid + long chain 2-acyl-3-O-[alpha-D-galactosyl-(1->6)-beta-D-galactosyl]-sn-glycerol (rxn52623)
- H2O + MGDG <=> Carboxylic acid + long chain 2-acyl-3-O-beta-D-galactosyl-sn-glycerol (rxn52624)
- H2O + MGDG <=> Carboxylic acid + H+ + long chain acyl-3-O-beta-D-galactosyl-sn-glycerol (rxn52677)
- H2O + long chain 1,2-diacyl-3-O-[alpha-D-galactosyl-(1->6)-beta-D-galactosyl]-sn-glycerol <=> Carboxylic acid + H+ + long chain acyl-3-O-[alpha-D-galactosyl-(1->6)-beta-D-galactosyl]-sn-glycerol (rxn52679)
- H2O + H+ + N-Acylglycine <=> Glycine + Carboxylic acid (rxn52838)
- H2O + Long-chain-fatty-acyl ethyl ester <=> Carboxylic acid + Ethanol (rxn52899)
- H2O + H+ + an N-fatty-acyl-L-alpha-amino acid <=> Carboxylic acid + L-Amino acid (rxn53340)
- H2O + 1-hexanoyl-2-acyl-sn-glycero-3-phosphocholine <=> Carboxylic acid + 1-hexanoyl-sn-glycero-3-phosphocholine (rxn53513)
- H2O + a 1,2-diacyl-3-O-(beta-D-galactosyl)-sn-glycerol <=> Carboxylic acid + H+ + an acyl-3-O-(beta-D-galactosyl)-sn-glycerol (rxn54216)
- H2O + an acyl-3-O-(beta-D-galactosyl)-sn-glycerol <=> Carboxylic acid + H+ + Galactosylglycerol (rxn54217)
- H2O + a 1,2-diacyl-sn-glycero-3-phosphoglycerol <=> Carboxylic acid + a 2-acyl-sn-glycero-3-phosphoglycerol (rxn55179)
- H2O + a 1-(9Z-octadecenoyl)-2-acyl-sn-glycero-3-phosphocholine <=> Carboxylic acid + 1-Oleoylglycerophosphocholine (rxn55180)
- H2O + 1-Oleoyl-L-Phosphatidate <=> Carboxylic acid + 1-Acyl-sn-glycerol 3-phosphate (rxn55184)
- O2 + (R)-2-Hydroxyacid <=> H2O + CO2 + Carboxylic acid (rxn55254)
- H2O + H+ + an N-fatty acyl-taurine <=> Carboxylic acid + Taurine (rxn55409)
- H2O + H+ + an N-acyl-L-phenylalanine <=> Carboxylic acid + L-Phenylalanine (rxn55606)
- H2O + H+ + an N-(fatty acyl)-L-serine <=> Carboxylic acid + L-Serine (rxn55608)
- H2O + H+ + an N-(fatty acyl)-L-asparagine <=> Carboxylic acid + L-Asparagine (rxn55613)
- H2O + H+ + an N-(fatty acyl)-L-methionine <=> Carboxylic acid + L-Methionine (rxn55617)
- H2O + H+ + an N-(fatty acyl)-L-tryptophan <=> Carboxylic acid + L-Tryptophan (rxn55623)
- H2O + H+ + an N-(fatty acyl)-L-tyrosine <=> Carboxylic acid + L-Tyrosine (rxn55625)
- H2O + H+ + an N-(fatty acyl)-L-lysine <=> L-Lysine + Carboxylic acid (rxn55627)
- H2O + H+ + an N-(fatty acyl)-L-leucine <=> Carboxylic acid + L-Leucine (rxn55628)
- H2O + H+ + N-Acyl-L-glutamine <=> Carboxylic acid + L-Glutamine (rxn55630)
- H2O + H+ + an N-(fatty acyl)-L-isoleucine <=> Carboxylic acid + L-Isoleucine (rxn55631)
- H2O [inside] + ATP [inside] + Carboxylic acid [inside] => ADP [inside] + Phosphate [inside] + Carboxylic acid [outside] + H+ [inside] (rxn56234)
- H2O + a glycerophospholipid <=> Carboxylic acid + a 1-acyl-sn-glycero-3-phospholipid (rxn56311)
- H2O + a glycerophospholipid <=> Carboxylic acid + 1-Lyso-phospholipids (rxn56312)
- H2O + Phosphatidylglycerol <=> Carboxylic acid + 2-acyl-sn-glycero-3-phospho-(1'-sn-glycerol) (rxn56313)
Consumed in:
- S-Adenosyl-L-methionine + Carboxylic acid <=> S-Adenosyl-homocysteine + H+ + Fatty acid methyl ester (rxn00982, EC 2.1.1.15)
- Carboxylic acid + Glycerophosphocholine <=> H2O + 3-Lysolecithin (rxn01982, EC 3.1.1.5)
- NADH + O2 + Carboxylic acid <=> NAD + omega-Hydroxy fatty acid (rxn05985, EC 1.14.15.3)
- NADPH + O2 + Carboxylic acid <=> NADP + omega-Hydroxy fatty acid (rxn05986, EC 1.14.15.3)
- Carboxylic acid + Glycerol <=> Triglyceride (rxn05987, EC 3.1.1.34)
- O2 + Carboxylic acid + Reduced flavoprotein <=> H2O + Oxidized flavoprotein + alpha-Hydroxy fatty acid (rxn06596, EC 1.14.14.1)
- O2 + Carboxylic acid + Reduced rubredoxin <=> H2O + Oxidized rubredoxin + omega-Hydroxy fatty acid (rxn14197, EC 1.14.15.3)
- O2 + Carboxylic acid + Reduced flavoprotein <=> H2O + Oxidized flavoprotein + omega-Hydroxy fatty acid (rxn14317, EC 1.14.15.3)
- NADP + Carboxylic acid + Eugenol <=> NADPH + H+ + Coniferyl ester (rxn16770, EC 1.1.1.318)
- ATP + CoA + Carboxylic acid <=> PPi + AMP + H+ + Acyl-CoA (rxn39264)
- CoA + GTP + Carboxylic acid <=> Phosphate + GDP + H+ + Acyl-CoA (rxn39266)
- ATP + Carboxylic acid + holo-[mycocerosate synthase] <=> PPi + AMP + long-chain fatty acyl-[mycocerosate synthase] (rxn48639)
- ATP + CoA + Carboxylic acid <=> PPi + AMP + H+ + C26-CoA (rxn48986)
- Carboxylic acid + H+ + Sulfur-Acceptors <=> CO2 + RH (rxn49244)
- ATP + Carboxylic acid + L-cysteinyl-[protein] <=> PPi + AMP + S-(long-chain fatty acyl)-L-cysteinyl-[protein] (rxn49328)
- ATP + Carboxylic acid + ACP <=> PPi + AMP + Long-Chain-Acyl-ACPs (rxn49493)
- Carboxylic acid + Palmitoylglycerone phosphate <=> H+ + Palmitate + Acylglycerone phosphate (rxn51237)
- ATP + Carboxylic acid <=> PPi + 5'-Acylphosphoadenosine (rxn51946)
- ATP + Carboxylic acid + ACP <=> PPi + AMP + a long-chain fatty acyl-[ACP] (rxn52115)
- ATP + Carboxylic acid + ACP <=> PPi + AMP + a medium-chain fatty acyl-[ACP] (rxn52963)
- ATP [inside] + CoA [inside] + Carboxylic acid [outside] + H+ [outside] <=> PPi [inside] + AMP [inside] + 2 H+ [inside] + C26-CoA [inside] (rxn53176)
- ATP + Carboxylic acid <=> ADP + H+ + Acyl phosphate (rxn54812)
- ATP + Carboxylic acid + holo-[(phenol)carboxyphthiodiolenone synthase] <=> PPi + AMP + a long-chain fatty acyl-[(phenol)carboxyphthiodiolenone synthase] (rxn55729)